A lipid-related gene of Arabidopsis thaliana (LIPID MAPS Proteome Database).

Summary: A member of ARF GTPase family. A thaliana has 21 members of this family, known to be essential for vesicle coating and uncoating and functions in GTP-binding. Gene encoding ADP-ribosylation factor and similar to other ARFs and ARF-like proteins. The gene is shown to play a role in cell division, cell expansion and cellulose production using antisense construct.
Similarity: Belongs to the small GTPase superfamily. Arf family.
GO function: GTP binding (ISS); copper ion binding (IDA); phospholipase activator activity (TAS)
GO process: positive regulation of catalytic activity (TAS); small GTPase mediated signal transduction (IEA)
GO component: Golgi apparatus (IDA); cytosol (IDA); membrane (IDA); plasma membrane (IDA); vacuolar membrane (IDA)
Domains: P-loop containing nucleoside triphosphate hydrolase; Small GTP-binding protein domain; Small GTPase superfamily, ARF type; Small GTPase superfamily, ARF/SAR type

Name of this entry: ARFA1F, ADP-ribosylation factor A1F (Arabidopsis thaliana).